Data on one enzyme class from the literature (BRENDA)
Reaction: a malonyl-[acyl-carrier protein] + H+ = an acetyl-[acyl-carrier protein] + CO2
Reaction and mechanism in Klebsiella pneumoniae: a malonyl-[acyl-carrier protein] = an acetyl-[acyl-carrier protein] + CO2 (malonate decarboxylation proceeds in two steps: the acetyl residue on the acyl carrier protein is first replaced by a malonyl residue which subsequently undergoes decarboxylation thereby regenerating the acetyl-S-acyl carrier protein) [Schmid 1996]
Cofactors in Klebsiella pneumoniae: the binding site for the acyl residues on the acyl carrier protein is 2'-(5''-phosphoribosyl)-3'-dephospho-CoA [Schmid 1996]
Inhibitors (-) in Klebsiella pneumoniae: dithioerythritol (formation of a catalytically inactive SH-enzyme from the catalytically active acetyl-S-enzyme) [Schmid 1996]; hydroxylamine (formation of a catalytically inactive SH-enzyme from the catalytically active acetyl-S-enzyme) [Schmid 1996]
Subunits in Klebsiella pneumoniae: presence of two forms of the enzyme: a catalytically inactive SH-enzyme and the catalytically active acetyl-S-enzyme which is formed by post-translational acetylation of the SH-enzyme with ATP, acetate and a specific ligase. the delta subunit is the acyl carrier protein of the enzyme complex [Schmid 1996]; tetramer (1 * 65000, alpha subunit, 1* 34000, beta-subunit, 1 * 30000, gamma subunit, 1 * 12000, delta subunit, SDS-PAGE) [Schmid 1996]
Molecular weight in Klebsiella pneumoniae: 12000 Da (1 * 65000, alpha subunit, 1* 34000, beta-subunit, 1 * 30000, gamma subunit, 1 * 12000, delta subunit, SDS-PAGE) [Schmid 1996]; 30000 Da (1 * 65000, alpha subunit, 1* 34000, beta-subunit, 1 * 30000, gamma subunit, 1 * 12000, delta subunit, SDS-PAGE) [Schmid 1996]; 65000 Da (1 * 65000, alpha subunit, 1* 34000, beta-subunit, 1 * 30000, gamma subunit, 1 * 12000, delta subunit, SDS-PAGE) [Schmid 1996]; 142000 Da (gel filtration) [Schmid 1996]
Renaturation in Klebsiella pneumoniae: reacylation of the catalytically inactive SH-enzyme to form the catalytically active acetyl-S-enzyme can be achieved with acetic anhydride or more efficiently with malonyl-CoA [Schmid 1996]
Substrates and products in Acinetobacter calcoaceticus: malonyl-CoA + H+ -> acetyl-CoA + CO2 [Koo 1999]
KM in Acinetobacter calcoaceticus: 1.2 mM for malonyl-CoA [Koo 1999]
Specific activity in Acinetobacter calcoaceticus: 0.19 µmol/min/mg (isolated beta subunit of malonate decarboxylase complex) [Koo 1999]
Subunits in Acinetobacter calcoaceticus: dimer (2 * 33000, SDS-PAGE, isolated beta subunit of malonate decarboxylase complex) [Koo 1999]; mdcD gene product is the beta subunit of malonate decarboxylase carrying the malonyl-CoA decarboxylase activity [Koo 1999]
Molecular weight in Acinetobacter calcoaceticus: 33000 Da (2 * 33000, SDS-PAGE, isolated beta subunit of malonate decarboxylase complex) [Koo 1999]; 66000 Da (PAGE) [Koo 1999]
Cloning in Acinetobacter calcoaceticus: expression in Escherichia coli [Koo 1999]

Enzyme: EC 4.1.1.87: malonyl-S-ACP decarboxylase.
Class: Lyases > Carbon-carbon lyases > Carboxy-lyases
Synonyms: malonyl-S-acyl-carrier protein decarboxylase, MdcD,E, MdcD/MdcE
BRENDA pathways: acetyl CoA biosynthesis; lipid metabolism
KEGG pathways: Propanoate metabolism; beta-Alanine metabolism
MetaCyc pathways: curacin A biosynthesis; malonate degradation I (biotin-independent); mupirocin biosynthesis; tetracenomycin C biosynthesis
Protein in Klebsiella pneumoniae: studied in [Schmid 1996]
Protein in Acinetobacter calcoaceticus: mdcB (O54416) (beta subunit of malonate decarboxylase complex) [Koo 1999]

References:
[Schmid 1996] Schmid, M.; Berg, M.; Hilbi, H.; Dimroth, P. Malonate decarboxylase of Klebsiella pneumoniae catalyses the turnover of acetyl and malonyl thioester residues on a coenzyme-A-like prosthetic group (1996), Eur. J. Biochem., 237, 221-228.
[Koo 1999] Koo, J.H.; Kim, Y.S. Functional evaluation of the genes involved in malonate decarboxylation by Acinetobacter calcoaceticus (1999), Eur. J. Biochem., 266, 683-690.